# CCNL2 (cyclin L2)

Organism: Homo sapiens
Source: CollecTRI2
Regulator class: candidate transcription cofactor
Content: signed links from curated resources and from text mining of abstracts (ExTRI2); counts in brackets are statements of an increase or a decrease

Activated targets (1):
- GSK3B (glycogen synthase kinase 3 beta): ExTRI2; PMID 19785986

Repressed targets (5):
- CTNNB1 (catenin beta 1): ExTRI2; PMID 19785986
- GATA4 (GATA binding protein 4): ExTRI2; PMID 19785986
- MEF2C (myocyte enhancer factor 2C): ExTRI2; PMID 19785986
- NKX2-5 (NK2 homeobox 5): ExTRI2; PMID 19785986
- NPPB (natriuretic peptide B): ExTRI2; PMID 19785986
